(Neu5Ac)1 (Neu5Ac9Ac)1
KEGG glycan G13210

## Properties
- Mass: 642.6
- Composition: (Neu5Ac)1 (Neu5Ac9Ac)1

## References
- Li Z et al. Synthetic O-acetylated sialosides facilitate functional receptor identification for human respiratory viruses. Nat Chem 13:496-503 (2021) PMID:33753916
